Organism: Homo sapiens
Source: UbiBrowser, known E3 ligase substrates

Substrates (1):
- SNAI1 (snail family transcriptional repressor 1): PMID 29352246

E3 family: UBOX
E3 ubiquitin ligase: PPIL2 (peptidylprolyl isomerase like 2)
